GYG1
Organism: Homo sapiens

Complexes listed under this subunit:
1. GYG1, GYS2 [KEGG-MEDICUS]
2. GYG1, TRIM7 [PDB; PDB:7ovx]
3. α-D-glucosyl-glycogenin: CHEBI:58885, GYG1 [SIGNOR]
4. GYG1 x2 [PDB; PDB:6eql, PDB:3u2u, PDB:3u2w, PDB:3t7n, PDB:3u2v, PDB:3t7m, PDB:3t7o, PDB:3u2x]
5. GYS1 x4, GYG1 x4 [KEGG-MEDICUS, PDB, hu.MAP; PDB:7zbn, PDB:8cvy, PDB:8cvx, PDB:7q0b, PDB:7q12, PDB:7q13, PDB:7q0s, PDB:8cvz]